# Ubiquinone biosynthesis protein COQ4, mitochondrial (COQ4, YDR204W, UniProt O13525); also called Coenzyme Q biosynthesis protein 4

Organism: Saccharomyces cerevisiae S288C
EC: 4.1.1.130
Location: Mitochondrion inner membrane; Peripheral membrane protein; Matrix side
General function: Involved in ubiquinone biosynthetic process
Specific function: Component of the coenzyme Q biosynthetic pathway. May play a role in organizing a multi-subunit COQ enzyme complex required for coenzyme Q biosynthesis. Required for steady-state levels of COQ3, COQ4, COQ6, COQ7 and COQ9 polypeptides

## Metabolites
NAD; NADH; 2-Hexaprenyl-6-methoxy-1,4-benzoquinone; S-Adenosylhomocysteine; NAD(+); 2-hexaprenyl-6-methoxy-3-methyl-1,4-benzoquinone; S-Adenosyl-L-methionine; 2-hexaprenyl-6-methoxyphenol; 3-Hexaprenyl-4,5-dihydroxybenzoic acid; 3-Hexaprenyl-4-hydroxy-5-methoxybenzoic acid; 2-hexaprenyl-5-hydroxy-6-methoxy-3-methyl-1,4-benzoquinone; hydron; water; oxygen; Ubiquinol-6

## Gene Ontology
Process: metabolic process; cellular metabolic process; cofactor metabolic process; coenzyme metabolic process; oxidoreduction coenzyme metabolic process; ubiquinone metabolic process; ubiquinone biosynthetic process

## References
PMID 9169867, PMID 11469793, PMID 14562095, PMID 15548532, PMID 15792955, PMID 16624818, PMID 17391640, PMID 19022396